One subsystem of Curated model of A. baumannii AYE (BioModels MODEL2406250007), a genome-scale metabolic model of Acinetobacter baumannii AYE: 1 reaction and 4 genes.

1. Aldehyde dehydrogenase  D Glucuronolactone  NADH, EC 1.2.1.3
   D Glucurone + 2 H2O + NAD+ ⇌ D-Glucarate + 3 H+ + NADH  (cytosol)
   Genes: ABAYE_RS05595 or ABAYE_RS07685 or ABAYE_RS11785 or ABAYE_RS14150
   Rhea 30886, 30885; KEGG R02957; MetaNetX MNXR95753

Subsystem: Ascorbate and aldarate metabolism